Pathway figure: Targeting purinergic pathway to enhance radiotherapy-induced immunogenic cancer cell death
Paper: Targeting purinergic pathway to enhance radiotherapy-induced immunogenic cancer cell death. Xuhui Bao, et al. J Exp Clin Cancer Res. 2022;41:222. PMC9284706, F2
Automatic matches of the figure's words to Homo sapiens gene names (unchecked): TAM, HIF1A, ADO, CTLA4, CD86, CD80, CD28, PANX1, FAS
Automatic matches of the figure's words to Mus musculus gene names (unchecked): tm, Hif1a, Ado, Ctla4, Cd86, Cd80, Cd28, Panx1, Fas, Fasl

Caption: The role of purinergic pathway in RT-induced ICD. A ATP in RT-induced T-cell-mediated ICD. Tumor cells release ATP (via cell lysis, channels such as PANX-1, and P2X7R), chemokines, and tumor antigens following RT to recruit immature DCs to TIME. ATP then binds to its receptors (P2XR/P2YR) on immature DCs leading to their activation. These DCs can take up and process tumor antigens released from dying tumor cells to transform into mature DCs. Mature DCs can then migrate to tumor-draining lymph nodes (TDLN), where DCs secret IL-1β, IL-6, TNF-α, and IFN-γ and cross-present tumor antigen peptides by MHC I to stimulate T-cell differentiation to CD8+ CTLs. CTLs can then migrate to the tumor site and maybe remote sites to recognize and kill residue tumor cells by releasing perforin, granzyme B, and/or through the interaction of the Fas/FasL signaling. B Production of ADO leads to a post-RT immunosuppressive TIME. Hypoxia induced by RT upregulates the expression of HIF1-α, leading to the overexpression of CD39 and CD73 of cancer cells to hydrolyze large amounts of ATP to ADO in TIME. ADO is contributed to an immunosuppressive TIME to enable tumor cells to escape immune-surveillance by suppressing the effector immune components including Teff, DCs, NK cells, and neutrophils, while enhancing the activity of immunosuppressive cell subsets including Treg, M2-macrophage, and MDSC, in which pharmacological antagonists against A2AR and/or A2BR as well as blockades inhibiting CD39 and CD73 can reverse ADO-induced immunosuppressive TIME to favor antitumor immunity. A2AR, A2A adenosine receptor; A2BR, A2B adenosine receptor; ADO, adenosine; AMP, adenosine monophosphate; ATP, adenosine triphosphate; CTL, cytotoxic T lymphocyte; CTLA4, cytotoxic T-lymphocyte associated protein 4; DC, dendritic cell; Fas, factor-related apoptosis; FasL, factor-related apoptosis ligand; ICD, immunogenic cell death; IFN-γ, interferon gamma; IL-1β, interleukin-1 beta; IL-2, interleukin-2; IL-6, interleukin-6; IL-10, interleukin-10; IL-12, interleukin-12; MHC I, major histocompatibility complex class I; P2X7R, P2X7 purinergic receptor; PANX-1, pannexin 1; PD1, programmed cell death protein 1; PGE2, prostaglandin E2; RT, radiotherapy; TCR, T-cell receptor; TDLN, tumor-draining lymph node; TGF-β, transforming growth factor beta; TNF-a, tumor necrosis factor alpha; VEGF, vascular endothelial growth factor. Partly created by Figdraw (www.figdraw.com)
